MNXR156877: Exchange of LeuTrp

Reaction: Leucyl-Tryptophan [side 1] = Leucyl-Tryptophan [side 2]
Mass and charge balanced. Transport between compartments.
Compounds:
- Leucyl-Tryptophan (MNXM744770; biggM:leutrp), C17H23N3O3, charge 0, SMILES CC(C)C[C@@H](N)C(=O)N[C@@H](CC1=CNC2=C1C=CC=C2)C(=O)O

The same reaction in each source database:
- BiGG EX_leutrp_e (Exchange of LeuTrp): Leucyl-Tryptophan [model boundary] = Leucyl-Tryptophan [extracellular]
